MNXR134341: NADPH:cyanocob(III)alamin oxidoreductase (cyanide-eliminating)

Reaction: Cbl (MNXM1104756) + NADP(+) (MNXM5) + hydrogen cyanide (MNXM727657) = H(+) (MNXM1) + NADPH (MNXM738702) + Dicopac (MNXM741521)
Mass and charge balanced.
Compounds:
- Cbl (MNXM1104756; seedM:cpd00635), C62H87CoN13O14P, charge -2, SMILES CC1=C(C)C=C2C(=C1)N1C=[N+]2[C@H]2O[C@H](CO)[C@@H](OP(=O)([O-])O[C@H](C)CNC(=O)CC[C@@]3(C)C4=C(C)C5=[N+]6C(=CC7=C(CCC(N)=O)[C@](C)(CC(N)=O)C8=C(C)C9=[N+]%10[C@@](C)([C@@H]([C@@H]3CC(N)=O)N4[Co-4]16%10N78)[C@@](C)(CC(N)=O)[C@@H]9CCC(N)=O)C(C)(C)[C@@H]5CCC(N)=O)[C@H]2O
- NADP(+) (MNXM5; chebi:58349), C21H25N7O17P3, charge -3, SMILES NC(=O)C1=CC=C[N+]([C@@H]2O[C@H](COP(=O)([O-])OP(=O)([O-])OC[C@H]3O[C@@H](N4C=NC5=C4N=CN=C5N)[C@H](OP(=O)([O-])[O-])[C@@H]3O)[C@@H](O)[C@H]2O)=C1
- hydrogen cyanide (MNXM727657; chebi:18407), CHN, charge 0, SMILES [H]C#N
- H(+) (MNXM1; mnx:PROTON), H, charge 1, SMILES [H+]
- NADPH (MNXM738702; chebi:57783), C21H26N7O17P3, charge -4, SMILES NC(=O)C1=CN([C@@H]2O[C@H](COP(=O)([O-])OP(=O)([O-])OC[C@H]3O[C@@H](N4C=NC5=C4N=CN=C5N)[C@H](OP(=O)([O-])[O-])[C@@H]3O)[C@@H](O)[C@H]2O)C=CC1
- Dicopac (MNXM741521; seedM:cpd01826), C63H86CoN14O14P, charge -2, SMILES CC1=C(C)C=C2C(=C1)N1C=[N+]2[Co-3]234(C#N)N5C6=CC7=C(CCC(N)=O)[C@](C)(CC(N)=O)C(=C(C)C8=[N+]2[C@@](C)([C@H]2[C@H](CC(N)=O)[C@@](C)(CCC(=O)NC[C@@H](C)OP(=O)([O-])O[C@H]9[C@@H](O)[C@@H]1O[C@@H]9CO)C(=C(C)C5=C(CCC(N)=O)C6(C)C)N23)[C@@](C)(CC(N)=O)[C@@H]8CCC(N)=O)N74
EC numbers: 1.16.1.6 (cyanocobalamin reductase)

The same reaction in each source database:
- ModelSEED rxn02151 (NADPH:cyanocob(III)alamin oxidoreductase (cyanide-eliminating); CN-eliminating); NADPH2:cyanocob(III)alamin oxidoreductase (cyanide-eliminating); R02999; cob(I)alamin, cyanide:NADP+ oxidoreductase; cyanocobalamin reductase; cyanocobalamin reductase (NADPH; cyanocobalamin reductase (NADPH, cyanide-eliminating); cyanocobalamin reductase (cyanide-eliminating)): NADP + HCN + Cbl = NADPH + Dicopac
- ModelSEED rxn17259 (cyanocobalamin reductase (cyanide-eliminating); 1.6.99.12-RXN.c; CN-eliminating); NADPH2:cyanocob(III)alamin oxidoreductase (cyanide-eliminating); NADPH:cyanocob(III)alamin oxidoreductase (cyanide-eliminating); cob(I)alamin, cyanide:NADP+ oxidoreductase; cyanocobalamin reductase; cyanocobalamin reductase (NADPH; cyanocobalamin reductase (NADPH, cyanide-eliminating)): NADP + HCN + Cbl = NADPH + Dicopac
